Organism: Homo sapiens
Modification: phosphorylation

Substrates and sites (the sources may list a subunit or partner of the modifying enzyme):
1. FOXO4: Thr451 [REACH, SIGNOR; PMID 11689711, 33396222]; Thr455 [SIGNOR; PMID 11689711]

Enzyme: RALA
Protein name: Ras-related protein Ral-A